A biochemical reaction

Equation
UDP-glucose + Indole-3-acetate <=> UDP + Indole-3-acetyl-beta-1-D-glucoside

Compounds
- UDP (C00015, C9H14N2O12P2)
- UDP-glucose (C00029, C15H24N2O17P2)
- Indole-3-acetate (C00954, C10H9NO2)
- Indole-3-acetyl-beta-1-D-glucoside (C04197, C16H19NO7)

Substrate-product pairs
- UDP / UDP-glucose (RC00005)
- Indole-3-acetate / Indole-3-acetyl-beta-1-D-glucoside (RC00523)

Name of this reaction: UDPglucose:indole-3-acetate beta-D-glucosyltransferase
KEGG reaction R03094

Enzymes
- indole-3-acetate beta-glucosyltransferase (EC 2.4.1.121)

Cross-references
- RHEA: 14924
